Reaction: H2O + 8,9-EET <-> 8,9-DHET (SABIO-RK)

Homo sapiens: soluble epoxide hydrolase (EC 3.3.2.10), EPHX1 (P07099). Source: EH3 (ABHD9): the first member of a new epoxide hydrolase family with high activity for fatty acid epoxides (PMID 22798687).
  8,9-EET + H2O => 8,9-DHET; rate law Michaelis-Menten; recombinant; pH 8, 37 °C; concentration(8,9-EET) 0 to 1.5e-05 M, kcat/Km(8,9-EET) 1.2e+05 M^-1 s^-1, Km(8,9-EET) 8e-07 ± 2.5e-07 M, Vmax 2e-06 ± 1.667e-06 mol s^-1 g^-1
Homo sapiens: soluble epoxide hydrolase (EC 3.3.2.10), EPHX2 (P34913). Source: EH3 (ABHD9): the first member of a new epoxide hydrolase family with high activity for fatty acid epoxides (PMID 22798687).
  8,9-EET + H2O => 8,9-DHET; rate law Michaelis-Menten; recombinant; pH 8, 37 °C; concentration(8,9-EET) 0 to 1.5e-05 M, kcat/Km(8,9-EET) 5e+05 M^-1 s^-1, Vmax 1.5e-05 ± 1.667e-06 mol s^-1 g^-1, Km(8,9-EET) 1.7e-06 ± 5e-07 M
Homo sapiens: soluble epoxide hydrolase (EC 3.3.2.10), EPHX3 (Q9H6B9). Source: EH3 (ABHD9): the first member of a new epoxide hydrolase family with high activity for fatty acid epoxides (PMID 22798687).
  H2O + 8,9-EET => 8,9-DHET; rate law Michaelis-Menten; recombinant; pH 8, 37 °C; Km(8,9-EET) 3e-05 ± 3e-06 M, concentration(8,9-EET) 0 to 1.5e-05 M, Vmax 0.0002 ± 1.667e-05 mol s^-1 g^-1, kcat/Km(8,9-EET) 2.5e+05 M^-1 s^-1
  8,9-EET + H2O => 8,9-DHET; inhibited by 12-(3-Adamantan-1-yl-ureido)dodecanoic acid
  H2O + 8,9-EET => 8,9-DHET; inhibited by N-Cyclohexyl-N'-dodecylurea
  8,9-EET + H2O => 8,9-DHET; inhibited by 1-(1-Acetylpiperidin-4-yl)-3-(4-(trifluoromethoxy)phenyl)urea